Relations of Homo sapiens SEPTIN6 in Comparative Toxicogenomics Database, through Pathway Commons
Pathway Commons computed the links between genes from records about chemicals. Many just mean that two genes share a chemical or a treatment in the cited papers.

SEPTIN6 has its expression controlled by NOG [PMID 27188386].
SEPTIN6 is affected by Aflatoxin B2 alpha [PMID 30157460]; Arsenic Trioxide [PMID 17258074]; Copper [PMID 20971185]; FR900359 [PMID 37730182]; N(alpha)-methyl-L-tryptophan [PMID 31054353]; Vincristine [PMID 23649840]; Vitamin E [PMID 19244175]; acrolein [PMID 32845096]; aflatoxin B1 [PMID 27153756]; all-trans-retinoic acid [PMID 33167477]; belinostat [PMID 26272509, 27188386]; benzo[a]pyrene [PMID 27901495, 30157460]; cadmium atom [PMID 24376830]; cyclosporin A [PMID 20106945, 25562108, 27989131]; dorsomorphin [PMID 27188386]; doxorubicin [PMID 29803840]; entinostat [PMID 26272509, 27188386]; ethyl methanesulfonate [PMID 23649840]; formaldehyde [PMID 23649840]; hydroquinone [PMID 31256213]; ivermectin [PMID 32959892]; methyl methanesulfonate [PMID 23649840]; methylmercury chloride [PMID 28001369]; nickel atom [PMID 24768652, 25583101]; ozone [PMID 32845096].
SEPTIN6 is affected by p-chloromercuribenzoic acid [PMID 26272509, 27188386]; panobinostat [PMID 26272509, 27188386]; paracetamol [PMID 29067470]; phenylmercury acetate [PMID 26272509, 27188386]; propanal [PMID 26079696]; sulforaphane [PMID 26833863, 31838189]; testosterone [PMID 33359661]; trichostatin A [PMID 24935251, 26272509, 27188386, 28542535]; valproic acid [PMID 23179753, 24383497, 25192806, 25979313, 26272509, 27188386 and 2 more]; vorinostat [PMID 27188386].